MNXR144570: 2.8.1.6-RXN

Reaction: (4R,5S)-dethiobiotin + sulfur + 2 S-adenosyl-L-methionine = 2 5'-deoxyadenosine + biotin + 2 L-methionine
Not balanced or not checked.
Compounds:
- (4R,5S)-dethiobiotin (MNXM1020; chebi:149473), C10H17N2O3, charge -1, SMILES C[C@@H]1NC(=O)N[C@@H]1CCCCCC(=O)[O-]
- sulfur (MNXM1107418; chebi:26833), S, charge 0, SMILES S
- S-adenosyl-L-methionine (MNXM1363767; chebi:59789), C15H23N6O5S, charge 1, SMILES C[S+](CC[C@H]([NH3+])C(=O)[O-])C[C@H]1O[C@@H](N2C=NC3=C2N=CN=C3N)[C@H](O)[C@@H]1O
- 5'-deoxyadenosine (MNXM1103313; chebi:17319), C10H13N5O3, charge 0, SMILES C[C@H]1O[C@@H](N2C=NC3=C2N=CN=C3N)[C@H](O)[C@@H]1O
- biotin (MNXM304; chebi:57586), C10H15N2O3S, charge -1, SMILES O=C([O-])CCCC[C@@H]1SC[C@@H]2NC(=O)N[C@@H]21
- L-methionine (MNXM738804; chebi:57844), C5H11NO2S, charge 0, SMILES CSCC[C@H]([NH3+])C(=O)[O-]
EC numbers: 2.8.1.6 (biotin synthase)

The same reaction in each source database:
- BiGG DTBTST: Biotin + 2 5'-Deoxyadenosine + 2 L-Methionine = 2 S-Adenosyl-L-methionine + Dethiobiotin + Sulfur
- ModelSEED rxn05927 (2.8.1.6-RXN; Dethiobiotin:sulfur sulfurtransferase; reac_88): 2 S-Adenosyl-L-methionine + S + Dethiobiotin = 2 L-Methionine + BIOT + 2 5'-Deoxyadenosine
